Pathway figure: Gestational exposure to sidestream (secondhand) cigarette smoke promotes transgenerational epigenetic transmission of exacerbated allergic asthma and bronchopulmonary dysplasia
Paper: Gestational exposure to sidestream (secondhand) cigarette smoke promotes transgenerational epigenetic transmission of exacerbated allergic asthma and bronchopulmonary dysplasia . Shashi P. Singh, et al. J Immunol. ;198(10):3815-3822. PMC5473031, F6
Possible Homo sapiens genes, matched automatically to the figure's text: BCL2, MIR16-1, RUNX3

Caption: Desensitization of nAChRs during gestational nicotine/SS-exposure affects HIF-1α levels increasing apoptosis and decreasing angiogenesis in the lung. The expression of pro-apoptotic miRs (miR-16 and miR-221) is significantly elevated in gestationally SS-exposed. Gestational SS-exposure decreases miR-130a that targets the anti-angiogenic factor GAX and the proapoptotic factor RUNX3 (both GAX and RUNX3 are increased in F1 and F2 lungs). Red arrows indicate established responses with upward arrows indicating significant increase and downward arrows indicating significant decrease in the indicated response. Components in the pathway that are without the arrows predict the indicated response but remain hitherto unproven.
